Midazolam
Mus musculus, Comparative Toxicogenomics Database, MeSH D008874

Midazolam results in decreased activity of protein:
- Cyp1a1, Cyp1b1, Cyp2a4, Cyp2b10, Cyp2c29, CYP2C9, CYP2D6, Cyp3a11, CYP3A4 (PMID 18420780)

Midazolam results in increased expression of protein:
- Star, Tspo (PMID 19857560)

Midazolam results in increased expression of mRNA:
- Gabra4 (PMID 16733821)

Interactions in context:
- [ABCB6 gene mutant form results in decreased expression of CYP3A11 mRNA] inhibits the reaction [CYP3A11 protein results in increased metabolism of Midazolam] (PMID 25623066)
- [ABCB6 gene mutant form results in decreased expression of CYP3A11 protein] inhibits the reaction [CYP3A11 protein results in increased metabolism of Midazolam] (PMID 25623066)
- ABCB6 gene mutant form results in decreased metabolism of Midazolam (PMID 25623066)
- jujuboside A affects the reaction [[Midazolam co-treated with Lipopolysaccharides] affects the expression of AIF1 protein] (PMID 37330271)
- [Midazolam co-treated with Lipopolysaccharides] affects the expression of AIF1 protein (PMID 37330271)
- NFIL3 protein affects the reaction [jujuboside A affects the reaction [[Midazolam co-treated with Lipopolysaccharides] affects the expression of AIF1 protein]] (PMID 37330271)
- jujuboside A affects the reaction [[Midazolam co-treated with Lipopolysaccharides] affects the expression of CCL2 mRNA] (PMID 37330271)
- [Midazolam co-treated with Lipopolysaccharides] affects the expression of CCL2 mRNA (PMID 37330271)
- jujuboside A affects the reaction [[Midazolam co-treated with Lipopolysaccharides] affects the expression of CCL5 mRNA] (PMID 37330271)
- [Midazolam co-treated with Lipopolysaccharides] affects the expression of CCL5 mRNA (PMID 37330271)
- [Midazolam co-treated with Cannabidiol] affects the reaction [CES1C protein affects the susceptibility to Soman] (PMID 33290784)
- jujuboside A affects the reaction [[Midazolam co-treated with Lipopolysaccharides] affects the expression of CSF1R mRNA] (PMID 37330271)
- [Midazolam co-treated with Lipopolysaccharides] affects the expression of CSF1R mRNA (PMID 37330271)
- NFIL3 protein affects the reaction [jujuboside A affects the reaction [[Midazolam co-treated with Lipopolysaccharides] affects the expression of CSF1R mRNA]] (PMID 37330271)
- CYP3A11 protein results in increased hydroxylation of Midazolam (PMID 29415953)
- CYP3A11 protein results in increased metabolism of Midazolam (PMID 25623066)
- GABRB3 protein results in increased susceptibility to Midazolam (PMID 9523823)
- GABRG2 protein alternative form affects the susceptibility to Midazolam (PMID 10880692)
- GABRG2 protein mutant form binds to Midazolam (PMID 10880692)
- GRIN2A protein affects the susceptibility to Midazolam (PMID 15731593)
- jujuboside A affects the reaction [[Midazolam co-treated with Lipopolysaccharides] affects the expression of IL1B mRNA] (PMID 37330271)
- [Midazolam co-treated with Lipopolysaccharides] affects the expression of IL1B mRNA (PMID 37330271)
- NFIL3 protein affects the reaction [jujuboside A affects the reaction [[Midazolam co-treated with Lipopolysaccharides] affects the expression of IL1B mRNA]] (PMID 37330271)
- NFIL3 protein affects the reaction [jujuboside A affects the reaction [[Midazolam co-treated with Lipopolysaccharides] affects the expression of IL1B protein]] (PMID 37330271)
- jujuboside A affects the reaction [[Midazolam co-treated with Lipopolysaccharides] affects the expression of IL6 mRNA] (PMID 37330271)
- [Midazolam co-treated with Lipopolysaccharides] affects the expression of IL6 mRNA (PMID 37330271)
- NFIL3 protein affects the reaction [jujuboside A affects the reaction [[Midazolam co-treated with Lipopolysaccharides] affects the expression of IL6 mRNA]] (PMID 37330271)
- jujuboside A affects the reaction [[Midazolam co-treated with Lipopolysaccharides] affects the expression of IL6RA mRNA] (PMID 37330271)
- [Midazolam co-treated with Lipopolysaccharides] affects the expression of IL6RA mRNA (PMID 37330271)
- NFIL3 protein affects the reaction [jujuboside A affects the reaction [[Midazolam co-treated with Lipopolysaccharides] affects the expression of IL6RA mRNA]] (PMID 37330271)
- jujuboside A affects the reaction [[Midazolam co-treated with Lipopolysaccharides] affects the expression of MAPK1 mRNA] (PMID 37330271)
- jujuboside A affects the reaction [[Midazolam co-treated with Lipopolysaccharides] affects the phosphorylation of and affects the expression of MAPK1 protein] (PMID 37330271)
- [Midazolam co-treated with Lipopolysaccharides] affects the expression of MAPK1 mRNA (PMID 37330271)
- [Midazolam co-treated with Lipopolysaccharides] affects the phosphorylation of and affects the expression of MAPK1 protein (PMID 37330271)
- NFIL3 protein affects the reaction [jujuboside A affects the reaction [[Midazolam co-treated with Lipopolysaccharides] affects the expression of MAPK1 mRNA]] (PMID 37330271)
- NFIL3 protein affects the reaction [jujuboside A affects the reaction [[Midazolam co-treated with Lipopolysaccharides] affects the phosphorylation of and affects the expression of MAPK1 protein]] (PMID 37330271)
- jujuboside A affects the reaction [[Midazolam co-treated with Lipopolysaccharides] affects the expression of MAPK3 mRNA] (PMID 37330271)
- jujuboside A affects the reaction [[Midazolam co-treated with Lipopolysaccharides] affects the phosphorylation of and affects the expression of MAPK3 protein] (PMID 37330271)
- [Midazolam co-treated with Lipopolysaccharides] affects the expression of MAPK3 mRNA (PMID 37330271)
- [Midazolam co-treated with Lipopolysaccharides] affects the phosphorylation of and affects the expression of MAPK3 protein (PMID 37330271)
- NFIL3 protein affects the reaction [jujuboside A affects the reaction [[Midazolam co-treated with Lipopolysaccharides] affects the expression of MAPK3 mRNA]] (PMID 37330271)
- jujuboside A affects the reaction [[Midazolam co-treated with Lipopolysaccharides] affects the expression of NFIL3 mRNA] (PMID 37330271)
- jujuboside A affects the reaction [[Midazolam co-treated with Lipopolysaccharides] affects the expression of NFIL3 protein] (PMID 37330271)
- [Midazolam co-treated with Lipopolysaccharides] affects the expression of NFIL3 mRNA (PMID 37330271)
- [Midazolam co-treated with Lipopolysaccharides] affects the expression of NFIL3 protein (PMID 37330271)
- NFIL3 protein affects the reaction [jujuboside A affects the reaction [[Midazolam co-treated with Lipopolysaccharides] affects the expression of TNF protein]] (PMID 37330271)
- NFIL3 protein affects the reaction [jujuboside A affects the reaction [[Midazolam co-treated with Lipopolysaccharides] affects the expression of TREM2 mRNA]] (PMID 37330271)
- NFIL3 protein affects the reaction [jujuboside A affects the reaction [[Midazolam co-treated with Lipopolysaccharides] affects the expression of TYROBP mRNA]] (PMID 37330271)
- NFIL3 protein affects the reaction [jujuboside A affects the reaction [[Midazolam co-treated with Lipopolysaccharides] affects the phosphorylation of RELA protein]] (PMID 37330271)
- NR1I3 gene mutant form results in decreased metabolism of Midazolam (PMID 27434302)
- jujuboside A affects the reaction [[Midazolam co-treated with Lipopolysaccharides] affects the phosphorylation of and affects the expression of RELA protein] (PMID 37330271)
- [Midazolam co-treated with Lipopolysaccharides] affects the expression of and affects the phosphorylation of RELA protein (PMID 37330271)
- jujuboside A affects the reaction [[Midazolam co-treated with Lipopolysaccharides] affects the expression of TNF protein] (PMID 37330271)
- [Midazolam co-treated with Lipopolysaccharides] affects the expression of TNF protein (PMID 37330271)
- jujuboside A affects the reaction [[Midazolam co-treated with Lipopolysaccharides] affects the expression of TREM2 mRNA] (PMID 37330271)
- [Midazolam co-treated with Lipopolysaccharides] affects the expression of TREM2 mRNA (PMID 37330271)
- jujuboside A affects the reaction [[Midazolam co-treated with Lipopolysaccharides] affects the expression of TYROBP mRNA] (PMID 37330271)
- [Midazolam co-treated with Lipopolysaccharides] affects the expression of TYROBP mRNA (PMID 37330271)

Effects on cell and tissue processes:
- Midazolam affects the reaction [tetramethylenedisulfotetramine affects regulation of neuronal action potential], in Hippocampus, Neurons, Neuroglia, Cells, Cultured (PMID 33483729)
- [Dexamethasone results in increased xenobiotic metabolic process] which results in increased hydroxylation of Midazolam, in Intestines, Microsomes (PMID 12695342)
- [Ketoconazole results in decreased xenobiotic metabolic process] which results in decreased hydroxylation of Midazolam, in Intestines, Microsomes (PMID 12695342)
- [Ketoconazole results in decreased xenobiotic metabolic process] which results in increased abundance of Midazolam, in Plasma (PMID 12695342)
- [Rifampin results in decreased xenobiotic metabolic process] which results in decreased hydroxylation of Midazolam, in Intestines, Microsomes (PMID 12695342)
- [Troleandomycin results in decreased xenobiotic metabolic process] which results in decreased hydroxylation of Midazolam, in Intestines, Microsomes (PMID 12695342)
